Target: IFNA17
Organism: Homo sapiens
Identifier: P01571
Protein name: Interferon alpha-17

Regulation collected from pathway and interaction resources:
- Signalling regulators without a cited paper, each activates IFNA17: IRF7 [Wang]
- IRF5 (Interferon regulatory factor 5) induces transcription of IFNA17 [CytReg; PMID 12138184]
- IRF7 (Interferon regulatory factor 7) induces transcription of IFNA17 [CytReg; PMID 19349300]

Intercellular roles and location: extracellular, ligand, secreted